A KEGG ortholog group

## Pathways
Neuroactive ligand-receptor interaction (map04080)
Neuroactive ligand signaling (map04082)
Cadherin signaling (map04519)
Retrograde endocannabinoid signaling (map04723)
GABAergic synapse (map04727)
map04900 (map04900)
Morphine addiction (map05032)
Nicotine addiction (map05033)

## Diseases
Idiopathic generalized epilepsies (H00808)
Juvenile myoclonic epilepsy (H02217)
Generalized epilepsy with febrile seizures plus (H02564)

## Functional classification
KEGG Orthology (KO) > Brite Hierarchies > Protein families: signaling and cellular processes > Ion channels
Ion channels > Ligand-gated channels > GABA-A

The ortholog described above: gamma-aminobutyric acid receptor subunit delta
KEGG ortholog K05184
Symbol: GABRD

## Genes in model organisms
Homo sapiens (human): GABRD
Mus musculus (house mouse): Gabrd
Rattus norvegicus (rat): Gabrd
Danio rerio (zebrafish): gabrd

## Cross-references
GO: 0004890
TC: 1.A.9.5

## References
Windpassinger C et al. The human gamma-aminobutyric acid A receptor delta (GABRD) gene: molecular characterisation and tissue-specific expression. Gene 292:25-31 (2002) doi:10.1016/S0378-1119(02)00649-2
